Hdac5: innate immunity interactions
Curated in InnateDB. Organism: Mus musculus.

Hes1 physically interacts with Hdac5 (physical interaction; Hes1 dna). chromatin immunoprecipitation assays, fibroblast, fibroblast cell line, PMID 15536134